Organism: Streptococcus equi subsp. zooepidemicus (strain MGCS10565)

Member: Uronate isomerase, gene uxaC (Sez_0689), UniProt B4U237, EC 5.3.1.12
  D-glucuronate = D-fructuronate [RHEA:13049]
  aldehydo-D-galacturonate = keto-D-tagaturonate [RHEA:27702]
  Evidence for the pathway: by sequence model
Member: Mannonate dehydratase, gene uxuA (Sez_0690), UniProt B4U238, EC 4.2.1.8
  D-mannonate = 2-dehydro-3-deoxy-D-gluconate + H2O [RHEA:20097]
  Cofactors: Fe(2+), Mn(2+)
  Function: Catalyzes the dehydration of D-mannonate.
  Evidence for the pathway: by sequence model

Pathway: pentose and glucuronate interconversion (carbohydrate metabolism) in Streptococcus equi subsp. zooepidemicus (strain MGCS10565).
